Candidate Homo sapiens genes, from OCR of the figure and alias matching: WIF1, FRZB, DVL1, DVL2, CTNNB1, DAAM1, RHOU, GSK3B, AXIN1, APC, MAP3K1, MAP4, BTRC, EP300, PYGO1, BCL9, TLE1, TLE2, SENP2, CTBP1, CTBP2, CTNNBIP1, NKD1, JUN, CCND1, CCND2, CCND3, MYC, VEGFC

Caption: Summary of interactions involved in Wnt signaling cascades inferred to regulate NC biological functions. Only the molecules whose expression was detected in NC by RT2 Profiler PCR Arrays and/or microarrays, are marked. Wnt signaling consensus pathway was complied from Wnt signaling pathway available at www.qiagen.com/pl/shop/genes-and-pathways/pathway-details/?pwid=474, Ingenuity Pathway Analysis software (www.ingenuity.com/products.ipa) and references [, ]. Sharp arrows indicate activatory interactions and blunt arrows indicate inhibitory interactions. Descriptions of molecule names are given in Table
Paper: Wnt signaling in regulation of biological functions of the nurse cell harboring Trichinella spp. Magdalena Dabrowska, et al. Parasit Vectors. 2016;9(1):483. PMC5010673, Fig. 2
Pathway figure: Summary of interactions involved in Wnt signaling cascades inferred to regulate NC biological functions
